Possible Homo sapiens genes, matched automatically to the figure's text: NFIB, LATS2, LATS1, ADM
Possible Mus musculus genes, matched automatically to the figure's text: Nfib, Lats2, Lats1, Lat, Pscs, Adm

Caption: LATS 1 and 2 function in pancreas. (A) LATS 1/2 phosphorylate YAP/TAZ to indirectly suppress NFκB and aberrant EMT initiation to allow proper pancreatic morphogenesis. (B) LATS 1/2 control the intrinsic fibroinflammatory program in adult pancreatic acinar cells through inhibition of YAP/TAZ.
Paper: Hippo Signaling Pathway in Pancreas Development. Yifan Wu, et al. Front Cell Dev Biol. 2021;9:663906. PMC8165189, F2
Pathway figure: Hippo Signaling Pathway in Pancreas Development
